Organism: Pseudomonas syringae pv. tomato (strain ATCC BAA-871 / DC3000)

Sub-pathway: CoA from (R)-pantothenate
Step 1 of 5: Type III pantothenate kinase, gene coaX (PSPTO_0611), UniProt Q889Y6, EC 2.7.1.33
  (R)-pantothenate + ATP = (R)-4'-phosphopantothenate + ADP + H(+) [RHEA:16373]
  Cofactors: NH4(+), K(+)
  Location: Cytoplasm
  Evidence for the pathway: by sequence model
Step 4 of 5: Phosphopantetheine adenylyltransferase, gene coaD (PSPTO_0417), UniProt Q88AH3, EC 2.7.7.3
  (R)-4'-phosphopantetheine + ATP + H(+) = 3'-dephospho-CoA + diphosphate [RHEA:19801]
  Cofactors: Mg(2+)
  Location: Cytoplasm
  Evidence for the pathway: by sequence model
Step 5 of 5: Dephospho-CoA kinase, gene coaE (PSPTO_0923), UniProt Q888U3, EC 2.7.1.24
  3'-dephospho-CoA + ATP = ADP + CoA + H(+) [RHEA:18245]
  Location: Cytoplasm
  Evidence for the pathway: by sequence model

Pathway: coenzyme A biosynthesis (cofactor biosynthesis) in Pseudomonas syringae pv. tomato (strain ATCC BAA-871 / DC3000).
